EC 2.7.7.75: molybdopterin adenylyltransferase

Reaction catalysed:
- molybdopterin + ATP + H(+) = adenylyl-molybdopterin + diphosphate
Comments:
- Catalyzes the activation of molybdopterin for molybdenum insertion.
- In eukaryotes, this reaction is catalyzed by the C-terminal domain of a fusion protein that also includes EC 2.10.1.1.
- Formerly EC 2.7.7.n5.
Class: Transferases (EC 2.-.-.-) > Transferring phosphorus-containing groups (EC 2.7.-.-) > Nucleotidyltransferases (EC 2.7.7.-)
Rhea reactions: molybdopterin + ATP + H(+) = adenylyl-molybdopterin + diphosphate (RHEA:31331)
Cofactors recorded on its proteins: Mg(2+) (8)
Pathways recorded on its proteins:
- Cofactor biosynthesis; molybdopterin biosynthesis (15)

Swiss-Prot proteins (16 in 16 organisms):
- Arabidopsis thaliana (Mouse-ear cress): CNX1 (Q39054)
- Dictyostelium discoideum (Social amoeba): gphn (Q54KM0)
- Drosophila melanogaster (Fruit fly): cin (P39205)
- Escherichia coli (strain K12): mog (P0AF03)
- Escherichia coli O157:H7: mog (P0AF04)
- Gallus gallus (Chicken): GPHN (Q9PW38)
- Haemophilus influenzae (strain ATCC 51907 / DSM 11121 / KW20 / Rd): mog (P44645)
- Helicobacter pylori (strain ATCC 700392 / 26695) (Campylobacter pylori): mog (P56421)
- Helicobacter pylori (strain J99 / ATCC 700824) (Campylobacter pylori J99): mog (Q9ZL45)
- Homo sapiens (Human): GPHN (Q9NQX3)
- Methanocaldococcus jannaschii (strain ATCC 43067 / DSM 2661 / JAL-1 / JCM 10045 / NBRC 100440) (Methanococcus jannaschii): moaB (Q57631)
- Mus musculus (Mouse): Gphn (Q8BUV3)
- Ogataea parapolymorpha (strain ATCC 26012 / BCRC 20466 / JCM 22074 / NRRL Y-7560 / DL-1) (Yeast) (Hansenula polymorpha): CNX3 (W1QDJ3)
- Pyrococcus furiosus (strain ATCC 43587 / DSM 3638 / JCM 8422 / Vc1): moaB (Q8U3T3)
- Rattus norvegicus (Rat): Gphn (Q03555)
- Shigella flexneri: mog (P0AF05)
